HOXB2 (Homo sapiens): relations recorded in Comparative Toxicogenomics Database
Gene-to-gene relations here were derived automatically, often by joining two papers through a shared chemical. They need not mean that one gene acts on the other.

HOXB2 has its expression controlled by TGFB1 [PMID 30165855].
HOXB2 is affected by (+)-catechin [PMID 24763279]; 15-acetyldeoxynivalenol [PMID 23792671]; 17beta-estradiol [PMID 30165855]; 2-palmitoylglycerol [PMID 37199045]; aldehyde [PMID 25014914]; all-trans-retinoic acid [PMID 16788091, 16845368, 21934132]; aristolochic acid A [PMID 33212167]; benzo[a]pyrene [PMID 22316170, 27901495]; butan-1-ol [PMID 29432896]; butanal [PMID 26079696]; folic acid [PMID 21867686, 25629700]; gemcitabine [PMID 17039268]; isobutanol [PMID 29432896]; pentanal [PMID 26079696]; potassium chromate [PMID 22714537]; propanal [PMID 26079696]; silicon dioxide [PMID 25895662]; sodium arsenite [PMID 24570342]; sunitinib [PMID 31533062]; temozolomide [PMID 31758290]; triclosan [PMID 30510588]; tunicamycin [PMID 29453283]; valproic acid [PMID 24896083, 28001369].